Regulon: VCA0673 regulon
Species: Vibrio cholerae O1 biovar eltor str. N16961
Database: RegPrecise 3
Regulator family: LacI
Regulator locus tag: VCA0673
Regulog: VCA0673 - Vibrionales
Regulator type: Transcription factor
Regulation mode: repressor
Size: 5 genes in 3 operons
Method: comparative genomics reconstruction; positions are relative to the first gene's start codon

Regulated operons:
- VCA0669-VCA0671. Site: AAATGGGTACGCATTCATTT at -163 (score 6.4). Genes: VCA0669: MFS transporter; VCA0671: hypothetical protein.
- VCA0667-sds. Site: AAATGAATGCGTACCCATTT at -195 (score 6.4). Genes: VCA0667: sodium-solute symporter, putative; sds (VCA0666): L-serine dehydratase (EC 4.3.1.17).
- VCA0673. Site: TGATGACTACGTAACTATTT at -43 (score 5.2). Genes: VCA0673: Transcriptional regulator, LacI family.
